Organism: Homo sapiens

Regulation collected from pathway and interaction resources:
1. CSNK2A1 (Casein kinase II subunit alpha) inhibits [this gene product] [HPRD, HPRD-phos, PhosphoPoint, PhosphoSite, SIGNOR, iPTMnet, phosphoELM; PMID 12591939, 18669648, 19664994, 19664995, 15302935, 15723518, 19215094]
2. POLR2A (DNA-directed RNA polymerase II subunit RPB1) activates [this gene product] [DOMINO, HINT, HPRD, SPIKE, Wang; PMID 14576432, 12036313, 12591939, 14576433, 35271311, 9159119, 12560496]
3. CSNK2A2 (Casein kinase II subunit alpha') inhibits [this gene product] [HPRD, HPRD-phos, PhosphoPoint, PhosphoSite, SIGNOR, iPTMnet, phosphoELM; PMID 12591939, 18669648, 19664994, 19664995, 15302935]
4. CSNK2B (Casein kinase II subunit beta) inhibits [this gene product] [HPRD, HPRD-phos, PhosphoSite, SIGNOR, iPTMnet, phosphoELM; PMID 12591939, 18669648, 19664994, 19664995, 15302935]
5. GTF2F1 (General transcription factor IIF subunit 1) activates [this gene product] [BioGRID, HINT, HPRD, Lit-BM-17, Wang; PMID 12732728, 12591941, 19215094, 9765293, 12591939]
6. CDK9 (Cyclin-dependent kinase 9) activates [this gene product] [HINT, Wang; PMID 15201869, 16109377, 19914168]
7. POLR2G (DNA-directed RNA polymerase II subunit RPB7) activates [this gene product] [HINT, Wang; PMID 26496610, 33961781, 35271311]
8. POLR2B (DNA-directed RNA polymerase II subunit RPB2) activates [this gene product] [HINT, HPRD, IntAct, SPIKE, Wang; PMID 15670829, 35271311]
9. POLR2F (DNA-directed RNA polymerases I, II, and III subunit RPABC2) activates [this gene product] [HINT, Wang; PMID 26496610, 35271311]
10. PRMT5 (Protein arginine N-methyltransferase 5) acts on [this gene product] [HPRD, HPRD-phos, SPIKE; PMID 15670829]
11. STK38 (Serine/threonine-protein kinase 38) acts on [this gene product] [HPRD, PhosphoPoint, SPIKE; PMID 15670829]
12. Signalling regulators without a cited paper, each activates [this gene product]: CCNT1, CCNT2, GTF2F2, POLR2D, POLR2E, POLR2H, POLR2I, POLR2J, POLR2K, POLR2L [Wang]
13. FOXP3 (Forkhead box protein P3) regulates transcription of [this gene product] [HTRIdb; PMID 20554955]
14. HIF1A (Hypoxia-inducible factor 1-alpha) regulates transcription of [this gene product] [HTRIdb, JASPAR, PAZAR, DoRothEA confidence C; PMID 19828020]
15. Phosphorylation at Ser575 by CSNK2A2 [HPRD, KEA, PhosphoSite, SIGNOR, phosphoELM; PMID 12591939]; CSNK2A1 [HPRD, KEA, PhosphoSite, SIGNOR, phosphoELM; PMID 12591939]; CSNK2B [HPRD, KEA, PhosphoSite, SIGNOR, phosphoELM; PMID 12591939]
16. Phosphorylation at Thr584 by CSNK2A1 [PhosphoSite]
17. Phosphorylation at Ser740 by CSNK2A2 [HPRD, KEA, PhosphoSite, SIGNOR, phosphoELM; PMID 12591939, 18669648, 19664994, 19664995, 15302935]; CSNK2A1 [HPRD, KEA, PhosphoSite, SIGNOR, phosphoELM; PMID 12591939, 18669648, 19664994, 19664995, 15302935]; CSNK2B [HPRD, KEA, PhosphoSite, SIGNOR, phosphoELM; PMID 12591939, 18669648, 19664994, 19664995, 15302935]
18. Methylation at Arg913 by PRMT5 [HPRD; PMID 15670829]
19. Methylation at Arg916 by PRMT5 [HPRD; PMID 15670829]
20. Phosphorylation at Ser942 by CSNK2A1 [PhosphoSite]
21. Phosphorylation at Ser944 by CSNK2A1 [PhosphoSite]
22. Binding partners, no direction known: ERH [HPRD, SPIKE; PMID 15670829]; WDR77 [HPRD, SPIKE; PMID 12560496, 15670829]

Intercellular roles and location: intracellular
NetPath pathways: Androgen receptor (AR)

Target: CTDP1
Identifier: Q9Y5B0
Protein name: RNA polymerase II subunit A C-terminal domain phosphatase